SynGO synapse annotation of Pfn1
Organism: Mus musculus
Type: Gene Ontology causal activity model
Rationale: Fig 1A & B showthat PFN1 is downregulated in hippocampus when mice mature. FiG1C & D show that, when profilin 1 is knocked down in culture at DIV14, less spines are formed and that especially the more mature mushroom type spines are lost. This is not observed when profilin 1 is knocked down at DIV31 (Fig1C & E) suggesting that profilin 1 is no longer needed in more mature cells/networks. The reduction in spines is verified in organotypic hippocampal slices, knocking down Profilin 1 at DIV11 (Fig F-I). These data are mirrored in a reduction of mEPSC frequency, that could be explained by a reduction in functional synapses upon profilin 1 knock down (Fig 2D and E). However, no rescue experiments are performed to show that these effects are really profilin 1 specific. 26/10/2017 Pim - This paper compares the function of PFN1 and PFN2 at synapses. - PFN2a but not PFN1 influences spine motility, synapse function, and spine plasticity - Both PFN2a (reduces actin polymerization) and PFN1 (promotes actin polymerization) regulate actin dynamics in spines - Authors propose that there is a developmental difference between PFN1 and PFN2 since PFN1 is predominanty expressed at P0 and then is downregulated. - PFN1 but not PFN2 is able to rescue the spine morphology phenotype in FXS mouse model (characterized by immature spines). In conclusion: PFN1 seems to affect spine morphology in the developing CNS, whereas PFN2a affects spine morphology and synaptic transmission in the mature CNS. Both do this via modulation of the actin cytoskeleton (Fig.3) - 'modification' term is selected because the reorganization takes place after a cLTP stimulus.. Experimental description: M&M: "Unless otherwise specified, C57bl/6 animals were used..."
Gene products: Pfn1

Annotated activities:
1. activity of Pfn1 [PMID 26951674]
   part of: modulation of chemical synaptic transmission (occurs in glutamatergic synapse (part of hippocampal formation)) [PMID 26951674]